BRINP1 (Homo sapiens): relations recorded in Comparative Toxicogenomics Database
Gene-to-gene relations here were derived automatically, often by joining two papers through a shared chemical. They need not mean that one gene acts on the other.

BRINP1 has its expression controlled by NOG [PMID 27188386].
BRINP1 is affected by 5-aza-2'-deoxycytidine [PMID 18448484, 23300844]; 8-Br-cAMP [PMID 20147733]; Arsenic Trioxide [PMID 15761015]; CGP 52608 [PMID 28238834]; O-methyleugenol [PMID 32234424]; Resveratrol [PMID 23557933]; aflatoxin B1 [PMID 27153756, 30157460]; all-trans-retinoic acid [PMID 23724009]; aristolochic acid A [PMID 33212167]; arsenite(3-) [PMID 23974009]; benzo[a]pyrene [PMID 27901495, 30157460]; benzo[e]pyrene [PMID 30157460]; beta-naphthoflavone [PMID 19737606]; bisphenol A [PMID 25181051, 26063408, 31601247, 32156529, 33670352]; calcitriol [PMID 26485663]; cisplatin [PMID 23300844]; cyclosporin A [PMID 20106945]; dorsomorphin [PMID 27188386]; entinostat [PMID 26272509, 27188386]; methapyrilene [PMID 30157460]; methylarsonous acid [PMID 18448484, 20375083, 22108045]; methylmercury chloride [PMID 23179753]; panobinostat [PMID 26272509, 27188386]; perfluorononanoic acid [PMID 32588087]; perfluorooctane-1-sulfonic acid [PMID 32588087].
BRINP1 is affected by perfluorooctanoic acid [PMID 32588087]; rotenone [PMID 29955902]; sodium arsenite [PMID 18448484]; sodium dodecyl sulfate [PMID 31734321]; sunitinib [PMID 31533062]; thapsigargin [PMID 22378314]; trichostatin A [PMID 18448484, 24935251]; tunicamycin [PMID 22378314]; valproic acid [PMID 23179753, 24383497, 24935251, 25979313, 26272509, 27188386 and 2 more].
BRINP1 is in a complex with RORA.